Relations of Saccharomyces cerevisiae cadaverine in KEGG, through Pathway Commons
The pairs below are inferred automatically from reactions and complexes. Any citations are for those, not for the pair itself.

cadaverine is used to produce 5'-S-methyl-5'-thioadenosine; aminopropylcadaverine.
cadaverine reacts with S-adenosylmethioninamine.